# (1R,10aS)-1,4,10,10a-Tetrahydrophenazine-1-carboxylate
KEGG compound C21411

Properties
  Formula: C13H12N2O2
  Exact mass: 228.0899
  Mol weight: 228.25

Reactions
  (1R,10aS)-1,4,10,10a-Tetrahydrophenazine-1-carboxylate + Oxygen <=> (10aS)-10,10a-Dihydrophenazine-1-carboxylate + Hydrogen peroxide (R11491, EC 1.10.3.16)
  (1R,6R)-1,4,5,5a,6,9-Hexahydrophenazine-1,6-dicarboxylate + Oxygen <=> (1R,10aS)-1,4,10,10a-Tetrahydrophenazine-1-carboxylate + Hydrogen peroxide + CO2 (R11570)
  (1R,10aS)-1,4,10,10a-Tetrahydrophenazine-1-carboxylate <=> (1R)-1,4,5,10-Tetrahydrophenazine-1-carboxylate (R11571)

Pathways
  Phenazine biosynthesis (map00405)
  Metabolic pathways (map01100)
  Biosynthesis of secondary metabolites (map01110)

Modules
  Pyocyanine biosynthesis, chorismate => pyocyanine (M00835)

Cross-references
  PubChem: 328082954
